ALB
Type: protein
Organism: Homo sapiens
Identifier: P02768
Protein name: Albumin

Curated causal relations that act on it:
1. HNF1B (Hepatocyte nuclear factor 1-beta) increases the expression of ALB by transcriptional regulation (indirect).
  Evidence (PMID 1673926; Homo sapiens; Regulation): VHNF1 transactivated the albumin promoter in transfection experiments